Relations of Homo sapiens LINC01608 in Comparative Toxicogenomics Database, through Pathway Commons

LINC01608 is affected by aflatoxin B1 [PMID 30157460]; leflunomide [PMID 28988120].